Type: protein
Organism: Homo sapiens

Curated causal relations that act on it:
- MIF (Macrophage migration inhibitory factor) up-regulates [this protein] by binding.
  Evidence (PMID 12782713; Homo sapiens): Mif binds to the extracellular domain of [this protein], and [this protein] is required for mif-induced activation of the extracellular signal-regulated kinase-1/2 map kinase cascade, cell proliferation, and pge2 production.
- MIF (Macrophage migration inhibitory factor) up-regulates the activity of [this protein] by binding.
  Evidence (PMID 12782713; Homo sapiens): MIF binds to the extracellular domain of [this protein], and [this protein] is required for MIF-induced activation of the extracellular signal-regulated kinase-1/2 MAP kinase cascade, cell proliferation, and PGE2 production

Regulated entity: CD74
Identifier: P04233
Protein name: HLA class II histocompatibility antigen gamma chain